Relations of Homo sapiens GSTP1 in PhosphoSitePlus, through Pathway Commons

GSTP1 has its phosphorylation controlled by EGFR [PMID 16946300, 17360941, 18180459, 19254954, 19534553, 20190765 and 13 more]; PRKCA [PMID 15604283, 29520271]; PRKCH [PMID 15604283, 19664994, 27251275, 29520271].
GSTP1 has its state changed by PRKCA [PMID 15604283, 29520271].